skullcapflavone II
Rattus norvegicus, Comparative Toxicogenomics Database, MeSH C047405

Effects on cell and tissue processes:
- skullcapflavone II inhibits the reaction [[Lipopolysaccharides results in increased neuroinflammatory response] which results in increased abundance of Nitrites], in Brain, Neuroglia, Cells, Cultured (PMID 32913905)
